APC:Cdc20 mediated degradation of cell cycle proteins prior to satisfation of the cell cycle checkpoint

Organism: Homo sapiens
Source: Reactome R-HSA-179419; GO: regulation of exit from mitosis (GO:0007096)

APC:CDC20 mediates the degradation of a number of cell cycle proteins including Cyclin A and Nek2A.

Parent pathway: APC/C:Cdc20 mediated degradation of mitotic proteins
Child pathways:
- Cdc20:Phospho-APC/C mediated degradation of Cyclin A
- APC-Cdc20 mediated degradation of Nek2A

Members (sub-pathways included) (61): ADRM1, ANAPC1, ANAPC10, ANAPC11, ANAPC15, ANAPC16, ANAPC2, ANAPC4, ANAPC5, ANAPC7, BUB1B, BUB3, CCNA1, CCNA2, CDC16, CDC20, CDC23, CDC26, CDC27, CDK1, MAD2L1, NEK2, PSMA1, PSMA2, PSMA3, PSMA4, PSMA5, PSMA6, PSMA7, PSMB1, PSMB2, PSMB3, PSMB4, PSMB5, PSMB6, PSMB7, PSMC1, PSMC2, PSMC3, PSMC4, PSMC5, PSMC6, PSMD1, PSMD11, PSMD12, PSMD13, PSMD14, PSMD2, PSMD3, PSMD6, PSMD7, PSMD8, RPS27A, SEM1, UBA52, UBB, UBC, UBE2C, UBE2D1, UBE2E1, UBE2S